Molecular mechanisms underlying Beta-cryptoxanthin prevention of cancer development/progression
Mechanistic understanding of β-cryptoxanthin and lycopene in cancer prevention in animal models. Ji Ye Lim, et al. Biochim Biophys Acta Mol Cell Biol Lipids. ;1865(11):158652-158652. PMC7415495, F3

β-Cryptoxanthin supplementation inhibits lung inflammation by reducing nuclear NF-κB and AP-1 and also suppresses lung cancer development by restoring RARβ, SIRT1, and NAChRs/PI3K/Akt pathway in lung cancer murine models; β-cryptoxanthin treatment regulates p73 RNA splicing, producing less oncogenic truncated ΔNP73, thereby suppressing proliferation and contributing to the inhibition of colon cancer in mice; β-cryptoxanthin increases acetylated-p53, an active form of p53, thereby inhibiting HIF-1α, LDHA, and increasing G6Pase and PEPCK in hepatic tumors and leading to the suppression of HCC in WT and BCO1/BCO2 DKO mice; β-cryptoxanthin upregulates p53 and induces G0/G1 cell cycle arrest and apoptosis in gastric and bladder cancer in mice. AP-1, activator protein 1; G6Pase, glucose-6 phosphatase; HIF-1α, hypoxia-inducible factor 1α; LDHA, lactate dehydrogenase; MMP, matrix metallopeptidase; PEPCK, phosphoenolpyruvate carboxykinase; RAR, retinoic acid receptor; SIRT1, sirtuin1.

Candidate Homo sapiens genes, from OCR of the figure and alias matching: MMP9, MMP2, SIRT1, RARB, BCO2, CCND1, BCO1, LDHA, NDUFA13
